Reaction: H(+) + (R)-(+)-citronellal + NADPH = (+)-neomenthol + NADP(+)
Mass and charge balanced.
Compounds:
- H(+) (MNXM1; mnx:PROTON), H, charge 1, SMILES [H+]
- (R)-(+)-citronellal (MNXM5387; chebi:299), C10H18O, charge 0, SMILES CC(C)=CCC[C@@H](C)CC=O
- NADPH (MNXM738702; chebi:57783), C21H26N7O17P3, charge -4, SMILES NC(=O)C1=CN([C@@H]2O[C@H](COP(=O)([O-])OP(=O)([O-])OC[C@H]3O[C@@H](N4C=NC5=C4N=CN=C5N)[C@H](OP(=O)([O-])[O-])[C@@H]3O)[C@@H](O)[C@H]2O)C=CC1
- (+)-neomenthol (MNXM3117; chebi:15402), C10H20O, charge 0, SMILES CC(C)[C@@H]1CC[C@@H](C)C[C@@H]1O
- NADP(+) (MNXM5; chebi:58349), C21H25N7O17P3, charge -3, SMILES NC(=O)C1=CC=C[N+]([C@@H]2O[C@H](COP(=O)([O-])OP(=O)([O-])OC[C@H]3O[C@@H](N4C=NC5=C4N=CN=C5N)[C@H](OP(=O)([O-])[O-])[C@@H]3O)[C@@H](O)[C@H]2O)=C1

The same reaction in each source database:
- ModelSEED: NADP + (+)-Neomenthol = NADPH + H+ + (R)-(+)-Citronellal

Names: alcohol dehydrogenase [NAD(P)+]; ALCOHOL-DEHYDROGENASE-NADP+-RXN.c.metaexp.CPD-12885_CPD-1905_NADP_NADPH; alcohol dehydrogenase [NAD(P)]; alcohol:NAD(P)+ oxidoreductase; aldehyde reductase (NADPH/NADH); retinal reductase; alcohol dehydrogenase [NAD(P)(+)]
EC numbers: 1.1.1.71 (alcohol dehydrogenase [NAD(P)(+)])
Source identifiers: ModelSEED rxn35941
MetaNetX MNXR181276
